M_trehalose_keto_mycolate__2_cyclopropanated_rings (cpd16256) in ModelSEED biochemistry

formula C98H187O17P, charge -3, mass 1666.0

Synonyms: M_trehalose_keto_mycolate_2_cyclopropanated_rings

Formed in:
- M_trehalose_keto_mycolate_phosphate_2_cyclopropanated_rings <=> Phosphate + M_trehalose_keto_mycolate__2_cyclopropanated_rings (rxn11373)
Consumed in:
- M_trehalose_mycolate___2_cyclopropanated_rings + M_trehalose_keto_mycolate__2_cyclopropanated_rings <=> TRHL + trehalose dimycolate (alpha mycolate+methoxymycolate) (rxn11377)